Curated chemical-gene interactions, Comparative Toxicogenomics Database
Organism: Homo sapiens

Interactions in context:
- the compound inhibits the reaction [LTA4H protein results in increased chemical synthesis of Leukotriene B4] (PMID 2827578)
- the compound inhibits the reaction [LTA4H protein results in increased hydrolysis of Leukotriene A4] (PMID 2827578)

Compound: cyclohexene (MeSH C052568)
